MNXR170011: reaction in the MetaNetX namespace

Reaction: reduced [NADPH--hemoprotein reductase] + 16alpha,17alpha-dihydroxyprogesterone + O2 = oxidized [NADPH--hemoprotein reductase] + 6beta,16alpha,17alpha-trihydroxyprogesterone + H2O
Not balanced or not checked.
Compounds:
- reduced [NADPH--hemoprotein reductase] (MNXM1090405; rheaG:11964)
- 16alpha,17alpha-dihydroxyprogesterone (MNXM40682; chebi:763), C21H30O4, charge 0, SMILES CC(=O)[C@@]1(O)[C@H](O)C[C@H]2[C@@H]3CCC4=CC(=O)CC[C@]4(C)[C@H]3CC[C@@]21C
- O2 (MNXM735438; chebi:15379), O2, charge 0, SMILES O=O
- oxidized [NADPH--hemoprotein reductase] (MNXM1090406; rheaG:11965)
- 6beta,16alpha,17alpha-trihydroxyprogesterone (MNXM745140; chebi:137046), C21H30O5, charge 0, SMILES CC(=O)[C@@]1(O)[C@H](O)C[C@H]2[C@@H]3C[C@@H](O)C4=CC(=O)CC[C@]4(C)[C@H]3CC[C@@]21C
- H2O (WATER; mnx:WATER), H2O, charge 0, SMILES [H]O[H]

The same reaction in each source database:
- Rhea 53220: 16alpha,17alpha-dihydroxyprogesterone + reduced [NADPH--hemoprotein reductase] + O2 = 6beta,16alpha,17alpha-trihydroxyprogesterone + oxidized [NADPH--hemoprotein reductase] + H2O + H(+)
